Ligand: Arachidonic acid
Organism: Mus musculus

Receptors in cell-cell communication lists:
- Anxa2 (Annexin A2): listed by MEBOCOST; metabolite receptor
- Clcn2 (Chloride channel protein 2): listed by MEBOCOST; metabolite channel
- Kcnj4 (Inward rectifier potassium channel 4): listed by MEBOCOST; metabolite channel
- Kcnk10 (Potassium channel subfamily K member 10): listed by MEBOCOST; metabolite channel
- Kcnk18 (Potassium channel subfamily K member 18): listed by MEBOCOST; metabolite channel
- Kcnk2 (Potassium channel subfamily K member 2): listed by MEBOCOST; metabolite channel
- Kcnk4 (Potassium channel subfamily K member 4): listed by MEBOCOST; metabolite channel
- Lrrc8a (Volume-regulated anion channel subunit LRRC8A): listed by MEBOCOST; metabolite channel
- Lrrc8b (Volume-regulated anion channel subunit LRRC8B): listed by MEBOCOST; metabolite channel
- Lrrc8c (Volume-regulated anion channel subunit LRRC8C): listed by MEBOCOST; metabolite channel
- Lrrc8d (Volume-regulated anion channel subunit LRRC8D): listed by MEBOCOST; metabolite channel
- Lrrc8e (Volume-regulated anion channel subunit LRRC8E): listed by MEBOCOST; metabolite channel
- Prkcz (Protein kinase C zeta type): listed by MEBOCOST; metabolite enzyme
- S100a10 (Protein S100-A10): listed by MEBOCOST; metabolite receptor
- Slc27a5 (Long-chain fatty acid transport protein 5): listed by MEBOCOST; metabolite transporter
- Slco2a1 (Solute carrier organic anion transporter family member 2A1): listed by MEBOCOST; metabolite transporter
- Trpc6 (Short transient receptor potential channel 6): listed by MEBOCOST; metabolite receptor
- Trpm2 (Transient receptor potential cation channel subfamily M member 2): listed by MEBOCOST; metabolite receptor